Regulator: STAT3 (signal transducer and activator of transcription 3) (part 3 of 5)
Species: Homo sapiens
Database: CollecTRI2
Regulator class: DNA-binding transcription factor
Content: signed links from curated resources and from text mining of abstracts (ExTRI2); counts in brackets are statements of an increase or a decrease

Activated targets, continued:
- LOXL1: ExTRI2; PMID 32453072
- LPL: ExTRI2 (5 up, 0 down); PMID 25733697, 26643954, 31388630
- LRG1: ExTRI2 (7 up, 0 down); PMID 35318338, 34930899, 34516824, 35351967
- LRIG3: ExTRI2; PMID 33222697
- LRP1: ExTRI2; PMID 32933419
- LUCAT1: ExTRI2 (2 up, 0 down); PMID 30479162
- LYNX1 (Ly6/neurotoxin 1): ExTRI2; PMID 26033490
- LYVE1: ExTRI2; PMID 29894692
- MAD2L1: ExTRI2; PMID 36781502
- MAF: ExTRI2, NTNU Curated (5 up, 0 down); PMID 15728480, 30185773, 25073789, 19414776
- MAFA: ExTRI2; PMID 36111165
- MALAT1: ExTRI2 (9 up, 0 down); PMID 32113834, 30591689, 36793374, 35085770
- MAP2: ExTRI2 (2 up, 0 down); PMID 26014048, 19747902
- MAP2K5: ExTRI2, TFactS, NTNU Curated (12 up, 0 down); PMID 15378007, 27878304, 30009856, 16081048, 22306293
- MAP3K14: ExTRI2; PMID 25063873
- MAPK8: ExTRI2 (2 up, 1 down); PMID 32714202, 25594045, 19766599
- MARCO: ExTRI2; PMID 37212598
- MASP1: ExTRI2; PMID 29963999
- MASP2: ExTRI2, GEREDB, NTNU Curated (2 up, 0 down); PMID 17971300
- MBD1 (methyl-CpG binding domain protein 1): TFactS; PMID 16293640
- MCF2L-AS1: ExTRI2; PMID 37954302
- MCL1 (MCL1 apoptosis regulator, BCL2 family member): ExTRI2, TRRUST, TFactS, NTNU Curated, DoRothEA_A (112 up, 11 down); PMID 15184887, 15805299, 16432172, 17880940, 19523441, 22313388, 15469392, 16317687 and 177 more
- MCOLN1: ExTRI2; PMID 34026326
- MCOLN3: ExTRI2; PMID 30612517
- MDC1: ExTRI2, TRRUST; PMID 20804538, 26261078
- MDK: ExTRI2; PMID 33559791
- MECP2: ExTRI2; PMID 17922009
- MERTK (MER proto-oncogene, tyrosine kinase): ExTRI2; PMID 32865099
- MET: ExTRI2, GEREDB (4 up, 0 down); PMID 17510282, 37488242, 21595927, 33508432, 25648557
- METTL8: ExTRI2; PMID 29706498
- MGMT: ExTRI2 (5 up, 0 down); PMID 31810002, 22532597, 7715085, 31053733, 37298405, 34278452, 24820265
- MIA2: ExTRI2; PMID 12586826
- MIAT: ExTRI2; PMID 35784351
- MID2: ExTRI2 (2 up, 0 down); PMID 32764967
- MIF: ExTRI2; PMID 26633714
- MIR106B: ExTRI2; PMID 25307786
- MIR125B2: ExTRI2; PMID 24341525
- MIR130B: ExTRI2; PMID 36217202
- MIR133B: ExTRI2; PMID 29344640
- MIR135B: ExTRI2 (3 up, 0 down); PMID 33990540, 22042699, 36305971, 32922661
- MIR146B: ExTRI2 (4 up, 4 down); PMID 24473196, 37146099, 31467122, 23798430, 24667374, 24762632, 34685780, 26451077
- MIR17HG: ExTRI2 (4 up, 0 down); PMID 25239565, 24583285, 25359779, 19390056, 25393367, 24341525
- MIR181A1: ExTRI2; PMID 26028030
- MIR181B1: ExTRI2 (4 up, 0 down); PMID 20797623, 23750211, 25347472
- MIR181C: ExTRI2; PMID 30974824
- MIR184: ExTRI2; PMID 23696368
- MIR199A1: ExTRI2; PMID 32354746
- MIR211: ExTRI2; PMID 27145179
- MIR215: ExTRI2 (2 up, 2 down); PMID 37839259, 31949811, 33023006
- MIR221: ExTRI2 (2 up, 0 down); PMID 26090579, 24931456
- MIR222: ExTRI2; PMID 24931456
- MIR223: ExTRI2; PMID 32491253
- MIR23A: ExTRI2 (5 up, 0 down); PMID 22318941, 30831034
- MIR23B (microRNA 23b): ExTRI2; PMID 29506272
- MIR29A: ExTRI2; PMID 26108174, 29914005
- MIR301A: ExTRI2; PMID 30185897
- MIR30C1: ExTRI2; PMID 24341525
- MIR31: ExTRI2 (4 up, 0 down); PMID 29860474, 28870287, 29380422, 30779922, 29605672
- MIR370: ExTRI2 (2 up, 0 down); PMID 23333300
- MIR384: ExTRI2; PMID 31737624
- MIR4521: ExTRI2; PMID 33023006
- MIR501: ExTRI2; PMID 9625020
- MIR539: ExTRI2; PMID 30981758
- MIR572: ExTRI2; PMID 29942139
- MIR944 (microRNA 944): ExTRI2; PMID 32961483
- MKI67: ExTRI2 (2 up, 1 down); PMID 22054049, 37686472, 37114045
- MLANA: ExTRI2; PMID 19074888
- MLST8: ExTRI2; PMID 32495998
- MMD: ExTRI2; PMID 34144984
- MMP1: ExTRI2, TRRUST, NTNU Curated, Pavlidis2021 (27 up, 4 down); PMID 16205632, 17460772, 21410405, 14688368, 11665970, 30569725, 19915152, 20830487 and 12 more
- MMP10: ExTRI2, TRRUST (4 up, 0 down); PMID 16205632, 20032397, 22142512, 16081048, 19664131, 22285823
- MMP11: ExTRI2 (3 up, 0 down); PMID 29731870
- MMP13: ExTRI2, GEREDB (18 up, 0 down); PMID 17208315, 33287358, 24504547, 25948792, 35042959, 17460772, 38129709, 21482542 and 7 more
- MMP14: ExTRI2, TRRUST, NTNU Curated (8 up, 0 down); PMID 14673954, 35809175, 35565185, 35174091, 22971618
- MMP2: ExTRI2, TRRUST, GEREDB, NTNU Curated (122 up, 10 down); PMID 17533737, 19284568, 20069389, 16540670, 20939432, 20482858, 15116091, 19082717 and 145 more
- MMP3: ExTRI2, TRRUST, NTNU Curated, DoRothEA_A (13 up, 0 down); PMID 17460772, 23967200, 36370067, 35977090, 22893789, 26713842, 31583048, 25523612 and 5 more
- MMP7: ExTRI2, TRRUST, NTNU Curated (28 up, 3 down); PMID 18411043, 20939893, 16494848, 11922392, 11774033, 21991388, 21481787, 26559373 and 3 more
- MMP9: ExTRI2, TRRUST, NTNU Curated (126 up, 19 down); PMID 20067773, 17572495, 17990952, 18821062, 37982695, 31392078, 19385051, 33228717 and 149 more
- MNDA: ExTRI2 (3 up, 0 down); PMID 14764608, 38188602
- MPO: ExTRI2 (2 up, 1 down); PMID 36112238, 9312131, 31132398
- MRAS: ExTRI2 (2 up, 0 down); PMID 15705894, 17510282
- MRC1: ExTRI2 (6 up, 0 down); PMID 24500984, 36612128, 34922904, 34662222, 35450344, 36398889
- MSH3: ExTRI2 (2 up, 0 down); PMID 29505924
- MSR1: ExTRI2; PMID 32933419
- MSTN: ExTRI2 (6 up, 0 down); PMID 28122601, 36127129, 24011072, 25787076, 28786111
- MSX1: ExTRI2; PMID 28368537
- MT1A: TFactS, NTNU Curated; PMID 9705897
- MTA3: ExTRI2; PMID 35981571
- MTDH: ExTRI2 (2 up, 0 down); PMID 27793010, 37673330
- MUC1 (mucin 1, cell surface associated): ExTRI2, TRRUST, TFactS, NTNU Curated, DoRothEA_A (18 up, 0 down); PMID 17151127, 19578748, 21325207, 11084045, 24491543, 24716848, 25327561, 32472077 and 10 more
- MUC4: ExTRI2, TRRUST, NTNU Curated, DoRothEA_A (15 up, 1 down); PMID 18573283, 15485908, 25327561, 23630346, 31915505, 22614008
- MUC5AC: ExTRI2 (7 up, 1 down); PMID 30067380, 31379870, 28942146, 36797977, 36921533, 25287927, 29620257
- MUC5B: ExTRI2, TRRUST (3 up, 0 down); PMID 15485908, 25287927, 20497020
- MVK: ExTRI2; PMID 35563493
- MYC: ExTRI2, TRRUST, TFactS, NTNU Curated, DoRothEA_A (128 up, 16 down); PMID 15184887, 17204573, 19259613, 20067773, 22317895, 10464281, 15469392, 18184402 and 210 more
- MYD88: ExTRI2, TRRUST, TFactS, DoRothEA_A (4 up, 0 down); PMID 12244150, 7567467, 28352655
- MYF6: ExTRI2; PMID 31914659
- MYH11: ExTRI2; PMID 32804311
- MYH6: ExTRI2; PMID 22696253
- MYL9: ExTRI2; PMID 25038455
- MYOD1: ExTRI2, SIGNOR (3 up, 1 down); PMID 25194572, 31272716, 12947115, 31914659
- MYOG: ExTRI2 (2 up, 1 down); PMID 23114963, 31272716, 35319902, 31914659
- NAMPT: ExTRI2 (3 up, 0 down); PMID 34656559, 16802343, 37773266, 20606733, 31290733, 32922661
- NANOG: ExTRI2, TRRUST, NTNU Curated (26 up, 3 down); PMID 21689689, 16801560, 24462277, 23911788, 19400741, 37768037, 28581518, 28729467 and 28 more
- NANOGP8: ExTRI2; PMID 32580970
- NCK1: ExTRI2 (6 up, 0 down); PMID 28455144, 34846647
- NCOA4: ExTRI2; PMID 36940731
- NDUFS1: ExTRI2; PMID 34885151
- NEAT1: ExTRI2 (6 up, 1 down); PMID 33585566, 31322202, 33525473, 29138341, 31868202, 32219465, 35815670
- NELFCD: ExTRI2; PMID 21502401
- NES: ExTRI2 (3 up, 0 down); PMID 24945311, 18447642
- NEUROD2 (neuronal differentiation 2): ExTRI2; PMID 33636226
- NEUROG3: ExTRI2 (6 up, 0 down); PMID 28402852, 22378757, 25476775, 27318836, 27068459
- NFATC1 (nuclear factor of activated T cells 1): ExTRI2 (3 up, 0 down); PMID 31462535, 23665018, 34955850, 35800294
- NFATC2: ExTRI2 (2 up, 0 down); PMID 21321078, 32041943, 21890685
- NFE2: ExTRI2; PMID 27750041
- NFE2L1: ExTRI2; PMID 32942643
- NFIL3 (nuclear factor, interleukin 3 regulated): ExTRI2 (4 up, 0 down); PMID 29215740, 21566115, 28860383, 34242820, 29712774
- NFKB2: ExTRI2 (2 up, 0 down); PMID 33184494, 35379326
- NFKBIZ: ExTRI2 (13 up, 0 down); PMID 35537286, 30224457, 36817140, 31356171, 23453632, 32701505, 34445513, 26727576
- NGF (nerve growth factor): ExTRI2; PMID 23288783
- NHLH2: ExTRI2; PMID 24486192
- NKX2-5 (NK2 homeobox 5): ExTRI2, GEREDB; PMID 20522556
- NLRC5: ExTRI2 (3 up, 1 down); PMID 37113720, 24445959
- NLRP1: ExTRI2; PMID 30342528
- NLRP3: ExTRI2 (13 up, 6 down); PMID 34958692, 29339053, 26144579, 35131329, 37115345, 37047051, 35571141, 35377371 and 7 more
- NNMT (nicotinamide N-methyltransferase): ExTRI2, TFactS, GEREDB, NTNU Curated, DoRothEA_A (6 up, 0 down); PMID 17922140, 36750850
- NOBOX (NOBOX oogenesis homeobox): ExTRI2; PMID 27050391
- NOL3: ExTRI2; PMID 34121448
- NOS2: ExTRI2, GEREDB, NTNU Curated (61 up, 18 down); PMID 19403642, 12057007, 14978160, 22674257, 23590833, 17438334, 20510882, 27566322 and 47 more
- NOS3: ExTRI2, HTRI, NTNU Curated (10 up, 12 down); PMID 16887796, 19118090, 19754268, 21611796, 17009241, 25699114, 31948746, 24614509 and 4 more
- NOTCH1: ExTRI2, GEREDB (10 up, 1 down); PMID 17664044, 33643819, 24302004, 32327503, 20303333, 26552708, 33333049, 23619365 and 2 more
- NOTCH3: ExTRI2, GEREDB (3 up, 1 down); PMID 18974155, 25713055, 25625841
- NOX1: ExTRI2, TRRUST, NTNU Curated (9 up, 0 down); PMID 19834108, 22120521, 35418176, 30690057
- NOX4 (NADPH oxidase 4): ExTRI2, TRRUST (4 up, 0 down); PMID 19834108, 33153467, 34274017
- NOX5: ExTRI2, TRRUST, DoRothEA_A (4 up, 0 down); PMID 22348975
- NPM1: ExTRI2 (3 up, 0 down); PMID 24793791
- NPPA: ExTRI2, NTNU Curated (9 up, 0 down); PMID 18537819, 27124607, 28686615, 22696253, 10618415, 11382751
- NPPB: ExTRI2 (3 up, 0 down); PMID 27124607, 33365331
- NPY: ExTRI2, NTNU Curated (10 up, 4 down); PMID 12590942, 18403487, 22325091, 36194480, 17951545, 24792324, 24597972, 16006740 and 4 more
- NR0B1 (nuclear receptor subfamily 0 group B member 1): ExTRI2, GEREDB, NTNU Curated, Pavlidis2021 (4 up, 0 down); PMID 18471437
- NR1H2: ExTRI2; PMID 33641239
- NR1H4: ExTRI2; PMID 36848082
- NR4A1: ExTRI2; PMID 36238311
- NRAS: ExTRI2; PMID 23619365
- NRP1: ExTRI2 (2 up, 0 down); PMID 30420046
- NT5E (5'-nucleotidase ecto): ExTRI2, NTNU Curated (6 up, 1 down); PMID 22406269, 32127934, 37390211, 28344879, 36436019, 32409602
- NTRK2: ExTRI2; PMID 27456333
- NUDC: ExTRI2; PMID 24659680
- NUP62: ExTRI2; PMID 34755577
- NUP98: ExTRI2; PMID 32729669
- OAS2: ExTRI2; PMID 27988795
- OGT: ExTRI2 (2 up, 0 down); PMID 37034230, 34391182
- OPA1 (OPA1 mitochondrial dynamin like GTPase): ExTRI2 (11 up, 0 down); PMID 37116257, 28637784, 32032598, 33906428, 34418601, 36678677
- OPRM1: ExTRI2, TRRUST, NTNU Curated (3 up, 0 down); PMID 15448191, 18284609
- OR5B21: ExTRI2; PMID 34917897
- ORM1: ExTRI2; PMID 31930291, 25907691
- OSM (oncostatin M): ExTRI2, TRRUST, TFactS, DoRothEA_A (3 up, 0 down); PMID 10391682, 22145815
- OSMR: ExTRI2 (6 up, 0 down); PMID 24418171, 27110918, 29142070, 28053127, 32472077, 32248843, 30134804, 31875548
- OXTR (oxytocin receptor): ExTRI2; PMID 31765660, 11270639
- PAGR1 (PAXIP1 associated glutamate rich protein 1): ExTRI2; PMID 17427945, 37642779
- PAK2: ExTRI2; PMID 27648129
- PBX3: ExTRI2; PMID 33608482
- PCNA: ExTRI2 (10 up, 1 down); PMID 28444938, 24694735, 28572685, 29914005, 31086462, 32463472, 34355433, 31924750 and 8 more
- PCSK1: ExTRI2 (2 up, 0 down); PMID 18356286
- PCSK1N: ExTRI2; PMID 37337030
- PCSK9: ExTRI2 (5 up, 1 down); PMID 32798443, 28554582, 26668321
- PDCD1 (programmed cell death 1): ExTRI2 (11 up, 1 down); PMID 35437196, 28605599, 24711622, 36547389, 37633233, 26162855, 37636444
- PDCD1LG2: ExTRI2 (9 up, 0 down); PMID 29596910, 33014879, 34957697, 28494868, 26162855
- PDGFA: ExTRI2; PMID 24631531, 34496870
- PDGFB: ExTRI2 (2 up, 0 down); PMID 27153926, 24631531, 25613241
- PDGFRB: ExTRI2; PMID 25523612
- PDK1: ExTRI2 (6 up, 0 down); PMID 35236823, 30622697, 28345605, 31086462
- PDK2: ExTRI2; PMID 29109438
- PDLIM2 (PDZ and LIM domain 2): ExTRI2; PMID 26055138
- PDPN: ExTRI2 (6 up, 0 down); PMID 23486688, 23266472, 25594045, 22189341
- PEA15: ExTRI2; PMID 26683444
- PECAM1: ExTRI2 (2 up, 0 down); PMID 22753228
- PER2: ExTRI2; PMID 30343691, 35807451
- PEX1: ExTRI2; PMID 22006329
- PFKFB3: ExTRI2 (4 up, 0 down); PMID 36064579, 20453422, 36398234
- PFN1: ExTRI2, GEREDB, NTNU Curated (2 up, 0 down); PMID 18230613, 21586339, 34741409
- PGP: ExTRI2 (5 up, 0 down); PMID 34351659, 21677772, 27409663, 20113836
- PGR: ExTRI2; PMID 26340407, 23531596, 21184768
- PHB1: ExTRI2, TRRUST, NTNU Curated (3 up, 0 down); PMID 17324931, 22431190
- PHLDA1: ExTRI2 (3 up, 0 down); PMID 26239656
- PIAS1: ExTRI2; PMID 36208271
- PIK3R1: ExTRI2, TFactS, NTNU Curated (6 up, 0 down); PMID 16293640, 15793565, 25951043, 25205393, 15970662, 17028185, 24902901, 21985785 and 1 more
- PIM1: ExTRI2, TRRUST, GEREDB, NTNU Curated, DoRothEA_A (31 up, 1 down); PMID 22273698, 10068671, 18426800, 17717068, 25040935, 10626893, 10851053, 24047441 and 27 more
- PIM2: ExTRI2 (6 up, 0 down); PMID 10626893, 38000524, 25854938, 21475253, 30948493, 31501481, 32273474
- PIM3: ExTRI2, GEREDB (3 up, 1 down); PMID 17717068, 25589345, 32922661, 31882428
- PINK1: ExTRI2 (4 up, 1 down); PMID 38043267, 36502520, 38184165, 33490193
- PIWIL2: ExTRI2; PMID 28545024
- PKM: ExTRI2 (7 up, 1 down); PMID 35742904, 9223629, 36188586, 31086462, 30368881, 31819176, 35034093, 36085573
- PLA2G10: ExTRI2; PMID 16322258
- PLA2G1B: ExTRI2; PMID 15548519
- PLA2G2A: ExTRI2, GEREDB; PMID 10811652, 25799189
- PLA2G4A: ExTRI2 (9 up, 0 down); PMID 15548519, 23318226, 12529382, 30662340, 15322111, 35547748
- PLAU: ExTRI2 (6 up, 0 down); PMID 32117207, 25854163, 30660488, 33374783, 22714996
- PLCG1 (phospholipase C gamma 1): ExTRI2; PMID 21840932
- PLEK2: ExTRI2 (2 up, 0 down); PMID 37921560, 36928924
- PLEKHM1: ExTRI2; PMID 11889125
- PLIN5: ExTRI2; PMID 37108378
- PLK1: ExTRI2, SIGNOR, NTNU Curated, Pavlidis2021 (8 up, 0 down); PMID 22108192, 33435349, 33126079, 28474672
- PLOD2: ExTRI2 (4 up, 0 down); PMID 30563531, 33887877, 31005809, 36551576
- PLPP3: TFactS; PMID 16293640
- PLSCR1: TFactS; PMID 16293640
- PMAIP1: ExTRI2; PMID 18192275, 8668165
- PML: ExTRI2 (3 up, 1 down); PMID 27553708, 22711534, 28515148, 35562901
- PMP22: ExTRI2 (2 up, 0 down); PMID 23468528, 20122990
- PNP: ExTRI2, TFactS, NTNU Curated; PMID 16293640
- POLG: ExTRI2; PMID 38102641
- POLI: ExTRI2; PMID 36526675
- POLR2H: Pavlidis2021 (3 up, 0 down); PMID 22108192
- POMC: ExTRI2, TFactS, SIGNOR, NTNU Curated (51 up, 7 down); PMID 19049975, 17023536, 23370526, 10196143, 11104795, 12239103, 12639901, 12697721 and 37 more
- POSTN: ExTRI2 (9 up, 1 down); PMID 35842459, 25467797, 31968254, 30726736, 35366885, 31934850, 26021267, 37560863
- POU2F1: ExTRI2, TRRUST, NTNU Curated (2 up, 0 down); PMID 23172665
- POU5F1 (POU class 5 homeobox 1): ExTRI2, GEREDB (17 up, 2 down); PMID 20132009, 28729467, 28581518, 31771617, 23333246, 30033875, 34348786, 20734354 and 16 more
- PPBP: ExTRI2; PMID 30739581
- PPIA: ExTRI2; PMID 31494257
- PPIB: ExTRI2 (2 up, 1 down); PMID 35384084, 28011625
- PPP3CA: ExTRI2 (7 up, 0 down); PMID 22401280, 33999512, 35885009, 25038455, 28898718, 35487087
- PRDM1: ExTRI2, TRRUST, GEREDB, NTNU Curated (23 up, 2 down); PMID 1702555, 12953803, 20064451, 18354204, 23599149, 22976953, 28713870, 33815378 and 14 more
- PRDX5: ExTRI2; PMID 33416106, 33407391
- PRF1: TFactS, NTNU Curated, DoRothEA_A (2 up, 0 down); PMID 10072525
- PRKCD (protein kinase C delta): ExTRI2 (2 up, 0 down); PMID 16418226, 25746003
- PRKG1: ExTRI2; PMID 25602782
- PRL: ExTRI2 (3 up, 0 down); PMID 34715887, 31395607, 34539753
- PRMT1: ExTRI2; PMID 34147561
- PROK2: ExTRI2, NTNU Curated (7 up, 0 down); PMID 22528488, 23548897, 23630344, 34643696
- PROM1: ExTRI2 (18 up, 0 down); PMID 26154152, 29432737, 27275460, 27006468, 33576874, 20199106, 23612755, 29284440 and 1 more
- PRRT2: ExTRI2; PMID 30622697
- PSEN1 (presenilin 1): ExTRI2; PMID 26359029
- PSIP1: ExTRI2; PMID 22006329
- PSMB5: ExTRI2, TRRUST (6 up, 0 down); PMID 24627483, 38009004, 36915576
- PSMB6 (proteasome 20S subunit beta 6): ExTRI2; PMID 37207970
- PSMB8: ExTRI2; PMID 31171475, 27132469
- PSMB9: ExTRI2; PMID 31171475, 27132469
- PSMD10: ExTRI2; PMID 36776524
- PTAFR: ExTRI2; PMID 26359459
- PTGDR: ExTRI2 (3 up, 0 down); PMID 30404566, 30454892, 32099527
- PTGDS: ExTRI2; PMID 29410184
- PTGER4: ExTRI2, TFactS (5 up, 0 down); PMID 16293640, 37434683, 32240179
- PTGS2: ExTRI2, TRRUST, NTNU Curated, Pavlidis2021, DoRothEA_A (85 up, 12 down); PMID 20145033, 21172343, 14688368, 24127267, 28444938, 25771405, 21440540, 29899697 and 68 more
- PTK2: ExTRI2 (4 up, 1 down); PMID 31671408, 21976712, 17496330, 27242913, 32679149, 31076405, 18320073
- PTN: ExTRI2; PMID 19917672
- PTP4A3: ExTRI2 (3 up, 1 down); PMID 25139404, 31337650, 31130718, 36741246
- PTPN13: ExTRI2, TRRUST, NTNU Curated, DoRothEA_A (4 up, 3 down); PMID 24191246
- PTPN2: ExTRI2 (2 up, 1 down); PMID 14688368, 29516520, 23905670
- PTPRC: ExTRI2 (2 up, 1 down); PMID 36698412, 22323540, 30548344
- PTTG1: ExTRI2, NTNU Curated (8 up, 0 down); PMID 23416975, 29288516, 30348989
- PTX3: ExTRI2 (5 up, 1 down); PMID 35595309, 36651911, 28811977, 36562002
- PVT1: ExTRI2 (2 up, 0 down); PMID 29706652, 28728223, 37517547
- PYCR1: ExTRI2; PMID 36227136
- RAB11FIP1: ExTRI2; PMID 35256783
- RAC1: ExTRI2 (5 up, 1 down); PMID 19861492, 25428919, 22451524, 33129055
- RALGDS (ral guanine nucleotide dissociation stimulator): ExTRI2, GEREDB (3 up, 0 down); PMID 11432872, 12642511
- RBMS3: ExTRI2; PMID 33975879, 25717101
- RBP4 (retinol binding protein 4): ExTRI2 (2 up, 0 down); PMID 36572267, 33889291
- RBPJ: ExTRI2 (2 up, 0 down); PMID 33530306, 21731759
- RC3H1: ExTRI2, NTNU Curated (2 up, 0 down); PMID 25062971
- REG1A: ExTRI2, DoRothEA_A (3 up, 0 down); PMID 11807093, 33513463, 24342613
- REG1B: ExTRI2 (24 up, 2 down); PMID 23401489, 25767811, 28057020, 17226896, 26866937, 23429443, 23064197, 24421048 and 8 more
- REG3A: ExTRI2, GEREDB (3 up, 0 down); PMID 17065390, 24342613, 25779676, 31780871
- REG3G: ExTRI2 (5 up, 0 down); PMID 22312430, 35060126, 24342613
- REL: ExTRI2; PMID 26745884
- RELA: ExTRI2 (5 up, 0 down); PMID 25544568, 22889746, 35545140, 29091869, 37095705, 34850540, 29169726
- RETN: ExTRI2 (5 up, 0 down); PMID 20310085, 23606279, 24424064
- RETNLB: ExTRI2; PMID 34662222
- RGCC: GEREDB; PMID 15932515
- RGS7: ExTRI2, NTNU Curated (4 up, 0 down); PMID 18976543, 17675105
- RHOA: ExTRI2 (2 up, 2 down); PMID 28642362, 28933592, 23333463, 30209389
- RHOH: ExTRI2, Pavlidis2021 (3 up, 0 down); PMID 30209389
- RHOJ: ExTRI2; PMID 37781036
- RHOU: ExTRI2 (5 up, 0 down); PMID 29440639, 19397496, 30654518
- RNASE7 (ribonuclease A family member 7): ExTRI2 (3 up, 0 down); PMID 23555696
- RNF149 (ring finger protein 149): TFactS; PMID 16293640
- RNF187: ExTRI2; PMID 36167680
- RNF7 (ring finger protein 7): ExTRI2; PMID 35562668
- RNLS (renalase, FAD dependent amine oxidase): ExTRI2, DoRothEA_A (5 up, 0 down); PMID 25295465, 35941358, 31949882
- ROR1: ExTRI2, TRRUST, NTNU Curated, Pavlidis2021, DoRothEA_A (14 up, 0 down); PMID 20686606, 32012403, 34370268, 37343369
- ROR2: ExTRI2 (4 up, 0 down); PMID 28536612, 24599911
- RORA: ExTRI2, DoRothEA_A; PMID 18164222
- RORC (RAR related orphan receptor C): ExTRI2, GEREDB (7 up, 1 down); PMID 20149460, 28445726, 35916034, 28579428, 26255980, 26194464, 29554950, 32827457 and 2 more
- RPAP1: ExTRI2, GEREDB (2 up, 0 down); PMID 19378012, 14976373
- RPS27A: ExTRI2; PMID 26942564
- RPS6KB1: ExTRI2; PMID 27174914
- RPTOR: ExTRI2; PMID 36750182
- RRM1: ExTRI2 (2 up, 0 down); PMID 29098031, 37321532
- RRM2: ExTRI2; PMID 29098031
- RSAD2: ExTRI2; PMID 27988795
- RUNX1: ExTRI2 (3 up, 1 down); PMID 36647589, 38040660, 33865911, 37903788
- RUNX2: ExTRI2 (12 up, 2 down); PMID 27209607, 27699453, 32216811, 24599911, 30867423, 30981888, 32814243, 37117739 and 5 more
- S100A1: ExTRI2; PMID 25252914
- S100A11: ExTRI2, TRRUST, NTNU Curated, DoRothEA_A (6 up, 0 down); PMID 24376686, 31442606
- S100A4 (S100 calcium binding protein A4): ExTRI2 (3 up, 1 down); PMID 36817136, 22561747, 31454154, 19248116
- S100A6 (S100 calcium binding protein A6): ExTRI2 (2 up, 0 down); PMID 33197444
- S100A7: ExTRI2 (5 up, 3 down); PMID 35065132, 27498343, 23499548, 33557316, 25252914, 20101226, 33403505
- S100A8: ExTRI2 (2 up, 0 down); PMID 37240094, 25098409, 25252914, 37465147, 22197944
- S100A9: ExTRI2, IntAct, SIGNOR, NTNU Curated, Pavlidis2021 (13 up, 0 down); PMID 22962574, 18809714, 24747959, 15377837, 25252914, 37465147, 38053996, 22197944
- S100B: ExTRI2; PMID 27998796
- S1PR1: ExTRI2, TRRUST, GEREDB, Pavlidis2021 (17 up, 2 down); PMID 21102457, 29234527, 25255053, 29367208, 32424937, 33313203, 36068200, 23273921 and 2 more
- SAA1: ExTRI2, TRRUST, TFactS, NTNU Curated, DoRothEA_A (14 up, 1 down); PMID 16236134, 23391827, 14733913, 30817315, 34597680, 31555812, 28941781, 19453393 and 1 more
- SALL4: ExTRI2, TRRUST, SIGNOR, NTNU Curated (6 up, 0 down); PMID 19151334, 27797380
- SBNO2: ExTRI2, GEREDB (3 up, 0 down); PMID 18025162, 36630607
- SCAP: ExTRI2; PMID 18096869
- SCGB1A1: ExTRI2; PMID 28386145
- SCGB3A1: GEREDB; PMID 18978304
- SCGB3A2: ExTRI2, NTNU Curated (3 up, 0 down); PMID 15485815
- SCHLAP1: ExTRI2; PMID 26328522
- SCN8A: ExTRI2 (3 up, 0 down); PMID 30736806
- SCNN1G: ExTRI2; PMID 25450293
- SDCBP: ExTRI2 (2 up, 0 down); PMID 29118922
- SDHA: ExTRI2; PMID 36232604
- SEC23A: ExTRI2; PMID 37670384
- SELE: ExTRI2 (6 up, 0 down); PMID 33862151, 28534515, 37414198, 34496870
- SELL: ExTRI2; PMID 10464327
- SELP (selectin P): ExTRI2 (5 up, 0 down); PMID 28534515, 28960117, 34496870
- SENP2: ExTRI2; PMID 30902749
- SERPINA1: ExTRI2; PMID 36796505
- SERPINA3: ExTRI2, GEREDB, NTNU Curated (12 up, 1 down); PMID 17461989, 7619083, 8636096, 11581179, 12127095, 37925117, 31278347, 27801948 and 3 more
- SERPINB2: ExTRI2; PMID 29712774
- SERPINB3: ExTRI2 (2 up, 0 down); PMID 19070595, 33403505
- SERPINB6 (serpin family B member 6): ExTRI2, GEREDB (3 up, 0 down); PMID 8636096
- SERPINE1: ExTRI2 (13 up, 2 down); PMID 26324850, 36781088, 12390531, 16332928, 7767398, 33371368, 28213977, 31711127 and 4 more
- SERPINF1: ExTRI2; PMID 25992628
- SETD1A: ExTRI2; PMID 34670213
- SFRP4: ExTRI2, GEREDB; PMID 12974383
- SFTPB: ExTRI2, GEREDB, NTNU Curated (6 up, 0 down); PMID 15044588, 11788590
- SGK1 (serum/glucocorticoid regulated kinase 1): ExTRI2 (3 up, 0 down); PMID 21478911, 30622697, 35202674
- SH2D1A: NTNU Curated; PMID 10880233
- SH3BGRL3 (SH3 domain binding glutamate rich protein like 3): ExTRI2; PMID 33839406
- SH3BP5: ExTRI2; PMID 25138702
- SH3PXD2A: ExTRI2; PMID 33994260
- SHC1: ExTRI2; PMID 31191537
- SHH: ExTRI2, TRRUST (6 up, 0 down); PMID 22554932, 28320842, 31066230, 34482626
- SHMT2: ExTRI2; PMID 31500219
- SHOX2: ExTRI2; PMID 25594045
- SIGLEC15: ExTRI2; PMID 35769818
- SIRPA: ExTRI2; PMID 37844448
